(+)-8-Hydroxycalamenene
KEGG compound C09938

[Properties]
* Formula: C15H22O
* Exact mass: 218.1671
* Mol weight: 218.33

[Classification]
* Lipids > PR  Prenol lipids > PR01 Isoprenoids > PR0103 C15 isoprenoids (sesquiterpenes) > PR010333 Cadinane sesquiterpenoids

[Cross-references]
* CAS: 88642-92-6
* PubChem: 12124
* LIPIDMAPS: LMPR0103330006
* KNApSAcK: C00002996
* NIKKAJI: J2.189.431A
